1-trifluoromethoxyphenyl-3-(1-propionylpiperidine-4-yl)urea
Rattus norvegicus, Comparative Toxicogenomics Database, MeSH C581572

Interactions in context:
- 1-trifluoromethoxyphenyl-3-(1-propionylpiperidine-4-yl)urea inhibits the reaction [[Docosahexaenoic Acids co-treated with Rotenone] results in increased expression of NFE2L2 protein] (PMID 33279658)
- 1-trifluoromethoxyphenyl-3-(1-propionylpiperidine-4-yl)urea inhibits the reaction [[Docosahexaenoic Acids co-treated with Rotenone] results in increased expression of SOD1 mRNA] (PMID 33279658)
- 1-trifluoromethoxyphenyl-3-(1-propionylpiperidine-4-yl)urea inhibits the reaction [Docosahexaenoic Acids inhibits the reaction [Rotenone results in decreased expression of TH protein]] (PMID 33279658)

Effects on cell and tissue processes:
- 1-trifluoromethoxyphenyl-3-(1-propionylpiperidine-4-yl)urea inhibits the reaction [Docosahexaenoic Acids inhibits the reaction [[Rotenone affects lipid catabolic process] which results in increased abundance of Thiobarbituric Acid Reactive Substances]], in Corpus Striatum (PMID 33279658)
- 1-trifluoromethoxyphenyl-3-(1-propionylpiperidine-4-yl)urea inhibits the reaction [Docosahexaenoic Acids inhibits the reaction [Rotenone results in decreased locomotion involved in locomotory behavior]] (PMID 33279658)
